MNXR117669: RXN-12633.c

Reaction: (Z)-butanethial oxide (MNXM13798) = (E)-but-1-en-1-SO-peroxol (MNXM741631)
Mass and charge balanced.
EC numbers: 5.3.99.12 (lachrymatory-factor synthase)

The same reaction in each source database:
- MetaCyc RXN-12633: (E)-but-1-en-1-SO-peroxol => (Z)-butanethial oxide
- Rhea 69344: (E)-but-1-en-1-SO-peroxol = (Z)-butanethial oxide
- ModelSEED rxn23063 (RXN-12633.c): 1-butenesulfenate = (Z)-butanethiol-S-oxide
